MNXR196378: 9-cis-10'-apo-beta-carotenal:O2 oxidoreductase (14,15-cleaving, carlactone-forming)

Reaction: (2E,4E,6E)-7-hydroxy-4-methylhepta-2,4,6-trienal + (11R)-carlactone = 2 O2 + 9-cis-10'-apo-beta-carotenal
Mass and charge balanced.
Compounds:
- (2E,4E,6E)-7-hydroxy-4-methylhepta-2,4,6-trienal (MNXM1372593; chebi:67191), C8H10O2, charge 0, SMILES CC(/C=C/C=O)=C\C=C\O
- (11R)-carlactone (MNXM97144; chebi:194508), C19H26O3, charge 0, SMILES CC1=C[C@H](O/C=C(C)\C=C\C2=C(C)CCCC2(C)C)OC1=O
- O2 (MNXM735438; chebi:15379), O2, charge 0, SMILES O=O
- 9-cis-10'-apo-beta-carotenal (MNXM97083; chebi:67192), C27H36O, charge 0, SMILES CC1=C(/C=C/C(C)=C\C=C\C(C)=C\C=C\C=C(C)\C=C\C=O)C(C)(C)CCC1
EC numbers: 1.13.11.69 (carlactone synthase)

The same reaction in each source database:
- KEGG R10558 (9-cis-10'-apo-beta-carotenal:O2 oxidoreductase (14,15-cleaving, carlactone-forming)): 9-cis-10'-Apo-beta-carotenal + 2 Oxygen <=> Carlactone + (2E,4E,6E)-7-Hydroxy-4-methylhepta-2,4,6-trienal
- MetaCyc RXN-13643: 9-cis-10'-apo-beta-carotenal + 2 dioxygen => carlactone + (2E,4E,6E)-7-hydroxy-4-methylhepta-2,4,6-trienal
- Rhea 34403: 9-cis-10'-apo-beta-carotenal + 2 O2 = (2E,4E,6E)-7-hydroxy-4-methylhepta-2,4,6-trienal + (11R)-carlactone
